Relations of Homo sapiens TMEM161A in Comparative Toxicogenomics Database, through Pathway Commons
Pathway Commons computed the links between genes from records about chemicals. Many just mean that two genes share a chemical or a treatment in the cited papers.

TMEM161A has its expression controlled by PPARA [PMID 19710929].
TMEM161A has its state changed by AQP7 [PMID 11972053, 32406909]; AQP9 [PMID 11972053, 19341753, 32406909]; AS3MT [PMID 28537708, 32406909]; CTSL [PMID 23968587, 32406909]; GSTO1 [PMID 16930657, 32406909]; PNP [PMID 12928150, 19248796, 32406909]; SLCO1B1 [PMID 16479312, 32406909].
TMEM161A is affected by 2,3,7,8-tetrachlorodibenzodioxine [PMID 21570461, 22574217]; 2-palmitoylglycerol [PMID 37199045]; Arsenic [PMID 25304211]; CH-223191 [PMID 28655636]; N-methyl-4-phenylpyridinium [PMID 24810058]; acrolein [PMID 32699268]; aflatoxin B1 [PMID 30157460]; alpha-pinene [PMID 32699268]; arsenite(3-) [PMID 32406909]; benzo[a]pyrene [PMID 30157460]; benzo[e]pyrene [PMID 30157460]; cisplatin [PMID 27392435]; methapyrilene [PMID 30157460]; ozone [PMID 32699268]; pirinixic acid [PMID 19710929]; valproic acid [PMID 25979313]; volatile organic compound [PMID 32699268].
TMEM161A is in a complex with G3BP1.